Regulated entity: Stress_granules
Type: phenotype
Organism: Homo sapiens
Identifier: SIGNOR-PH124

Curated causal relations that act on it:
DDX28 (Probable ATP-dependent RNA helicase DDX28) up-regulates Stress_granules (phenotype) (indirect).
  Evidence (PMID 25683715; Homo sapiens): DHX30, DDX28, FASTKD2, and FASTKD5 Are Bona Fide RNA Granule Proteins. FASTKD5 siRNA treatment caused a reduction of all RNA granule proteins, along with MRPS18B, a protein of the mt-SSU.

DHX30 (ATP-dependent RNA helicase DHX30) up-regulates Stress_granules (phenotype) (indirect).
  Evidence (PMID 25683715; Homo sapiens): DHX30, DDX28, FASTKD2, and FASTKD5 Are Bona Fide RNA Granule Proteins. FASTKD5 siRNA treatment caused a reduction of all RNA granule proteins, along with MRPS18B, a protein of the mt-SSU.

FASTKD2 (FAST kinase domain-containing protein 2, mitochondrial) up-regulates Stress_granules (phenotype) (indirect).
  Evidence (PMID 25683715; Homo sapiens): DHX30, DDX28, FASTKD2, and FASTKD5 Are Bona Fide RNA Granule Proteins. FASTKD5 siRNA treatment caused a reduction of all RNA granule proteins, along with MRPS18B, a protein of the mt-SSU.

FASTKD5 (Non-canonical pre-mRNAs endonuclease FASTKD5, mitochondrial) up-regulates Stress_granules (phenotype) (indirect).
  Evidence (PMID 25683715; Homo sapiens): DHX30, DDX28, FASTKD2, and FASTKD5 Are Bona Fide RNA Granule Proteins. FASTKD5 siRNA treatment caused a reduction of all RNA granule proteins, along with MRPS18B, a protein of the mt-SSU.

G3BP1 (Ras GTPase-activating protein-binding protein 1) up-regulates Stress_granules (phenotype) (indirect).
  Evidence (PMID 23279204; Homo sapiens, HEK-293T cell): G3BP1 and G3BP2 form homo‐ and hetero‐multimers to induce SGs
  Evidence (PMID 25520508; Homo sapiens): Ras-GTPase-activating protein (SH3 domain) binding protein 1 (G3BP1) is a stress granule-resident protein that nucleates stress granule assembly and is also inactivated or coopted by many viruses to promote productive infection

G3BP2 (Ras GTPase-activating protein-binding protein 2) up-regulates Stress_granules (phenotype) (indirect).
  Evidence (PMID 23279204; Homo sapiens): G3BP1 and G3BP2 form homo‐ and hetero‐multimers to induce SGs
  Evidence (PMID 23279204; Homo sapiens, HEK-293 cell): Ras-GTPase-activating protein SH3 domain-binding protein 1 (G3BP1) is a component of SGs that initiates the assembly of SGs by forming a multimer. In this study, we examined the role of G3BP2, a close relative of G3BP1, in SG formation. Although single knockdown of either G3BP1 or G3BP2 in 293T cells partially reduced the number of SG-positive cells induced by arsenite, the knockdowns of both genes significantly reduced the number. G3BP2 formed a homo-multimer and a hetero-multimer with G3BP1. Moreover, like G3BP1, the overexpression of G3BP2 induced SGs even without stress stimuli.

LARP4B (La-related protein 4B) up-regulates Stress_granules (phenotype) (indirect).
  Evidence (PMID 20573744; Homo sapiens): Here we show that LARP4B is a cytoplasmic protein that co-sediments with polysomes and accumulates upon stress induction in stress granules.

UBQLN2 (Ubiquilin-2) up-regulates Stress_granules (phenotype) (indirect).
  Evidence (PMID 26521126; Mus musculus, Neuro-2a cell): We report that UBQLN2 up-regulation cause a cellular stress which leads to MAPK activation. Interestingly, kinases have been recently shown to have a critical role in TDP-43 accumulation in stress granules following a chronic stress